Possible Homo sapiens genes, matched automatically to the figure's text: SLC7A7, GLS2, IL4
Possible Mus musculus genes, matched automatically to the figure's text: Slc7a7, Gls2, ac, Il4, gs, Gs

Caption: Gln metabolism remodels macrophage functions and atherosclerotic lesions. Top left: healthy macrophages utilize intrinsic Gln fluxes in vitro as a metabolic rheostat to regulate restorative functions, such as matrisome reorganization and efferocytosis. This involves enhanced SLC7A7-dependent Gln influx, GLS1-dependent glutaminolysis (but not GLS2) and reduced GSdependent Gln synthesis. Top right: elevated systemic Gln levels in mice lacking hepatic GLS2 raise the pathogenic threshold of plasma GGR, promoting distal macrophage Gln influx. However, in the context of atherosclerosis—where GS is upregulated and GLS1 downregulated—the hexosamine (HBP) pathway impacts macrophage-driven extracellular matrix (ECM) remodelling. Bottom left: blocking SLC7A7-dependent Gln influx to limit GLS1-dependent glutaminolyis raises the pathogenic threshold of aortic GGR, impairs ATP production and promotes a dysferocytic phenotype, ultimately contributing to necrotic core formation. Bottom right: combining elevated systemic Gln levels in mice lacking hepatic GLS2 with impaired macrophage intrinsic glutaminolysis exacerbates the hexosamine pathway, while limiting ATP production, which ultimately impact the metabolic fingerprint of atherosclerosis. Parts of the figure were created using images from Servier Medical Art (https://smart.servier.com/)
Paper: Slc7a7 licenses macrophage glutaminolysis for restorative functions in atherosclerosis. Saloua Benhmammouch, et al. Nat Metab. 2025 Sep;7(9). PMC12700517, F6
Pathway figure: Gln metabolism remodels macrophage functions and atherosclerotic lesions
